Category: nuclear pore complex
Organism: Homo sapiens
Source: Ramilowski location, location

Members (35):
AHCTF1, DDX19A, DDX19B, EIF5A, GLE1, MVP, MX2, MYO1C, NDC1, NPIPA1, NUP107, NUP133, NUP153, NUP160, NUP205, NUP210, NUP214, NUP35, NUP37, NUP42, NUP43, NUP50, NUP62, NUP85, NUP88, NUP93, NUP98, POM121, POM121C, RANBP2, SEC13, SEH1L, SENP2, TNKS, TPR